D-tagatose 6-phosphate degradation in Streptococcus pyogenes serotype M12 (strain MGAS9429)

Class: Carbohydrate metabolism

Sub-pathway: D-glyceraldehyde 3-phosphate and glycerone phosphate from D-tagatose 6-phosphate
Step 1 of 2: Tagatose-6-phosphate kinase, gene lacC (MGAS9429_Spy1639), UniProt Q1JJZ7, EC 2.7.1.144
  D-tagatofuranose 6-phosphate + ATP = D-tagatofuranose 1,6-bisphosphate + ADP + H(+) [RHEA:12420]
  Evidence for the pathway: by sequence model
